Ddx56 (MGI:MGI:1277172)
GO-CAM causal activity model. Organism: Mus musculus.

Other statements:
- Ddx56 (located in nucleolus) [PMID 2506639]